ULK1 (unc-51-like kinase 1 (C. elegans))
Signalling relations curated in SPIKE. Organism: Homo sapiens.

Member of: ULK complex (complex)
Upstream: ATG13 activates (+) ULK1 by physical interaction [Hosokawa 2009, PMID 19211835] [Jung 2009, PMID 19225151] [Ganley 2009, PMID 19258318]
Upstream: RB1CC1 activates (+) ULK1 by indirect [Hara 2009, PMID 18981720] [Hara 2008, PMID 18443221] [Ganley 2009, PMID 19258318]
Upstream: MTOR inhibits (-) ULK1 by indirect [Kamada 2000, PMID 10995454] [Chan 2007, PMID 17595159] [Kim 2011, PMID 21258367]
Upstream: ULK1 regulates (effect not stated) ULK1 by phosphorylation [Chan 2009, PMID 18936157]
Upstream: AMPK activates (+) ULK1 by phosphorylation [Kim 2011, PMID 21258367]
Downstream: ULK1 activates (+) ATG13 by phosphorylation [Chan 2009, PMID 18936157]
Downstream: ULK1 activates (+) RB1CC1 by phosphorylation [Jung 2009, PMID 19225151]
Downstream: ULK1 regulates (effect not stated) ULK1 by phosphorylation [Chan 2009, PMID 18936157]
Downstream: ULK1 inhibits (-) the regulation of AMBRA1 by DYNLL1 by phosphorylation, acting on DYNLL1 [Di Bartolomeo 2010, PMID 20921139]
Downstream: ULK1 activates (+) AMBRA1 by phosphorylation. phosphorylation disrupts the interaction with dynein [Di Bartolomeo 2010, PMID 20921139]
Downstream: ULK1 activates (+) DAPK3 by physical interaction. Drosophila Atg1 (Ulk1 homolog) phosphorylates Sqa, a proposed functional homolog of ZIPk, so presumably, Ulk1 phosphorylates ZIPk on the conserved site to activate it, but this has not yet been shown directly [Tang 2011, PMID 21169990]
Downstream: ULK1 activates (+) Beclin-1 complex by indirect, acting on BECN1 [Chan 2007, PMID 17595159] [Young 2006, PMID 16940348]
Interacts with: ATG4B (IP) [PMID 20562859]; GABARAPL2 (IP) [PMID 20562859]; USP10 (IP) [PMID 20562859]; GABARAP (Y2H) [PMID 17145710, 17353931]; ER [PMID 20639694]; OCLN (Y2H) [PMID 16616143]; G3BP1 (IP) [PMID 20562859]